# Ozenoxacin (JAN/USAN/INN)
KEGG drug D09544
Also called: Xepi (TN)

## Properties
  Formula: C21H21N3O3
  Exact mass: 363.1583
  Mol weight: 363.41

## Efficacy
  Antibacterial, Nucleic acid biosynthesis inhibitor

## Targets
  DNA gyrase
  topoisomerase IV

## Metabolism
  Enzyme: CYP3A4

## Class
  Antibacterial
  DG01550  Quinolone
  Metabolizing enzyme substrate
  DG01633  CYP3A/CYP3A4 substrate
  DG02913  CYP3A4 substrate

## Classification
  Anatomical Therapeutic Chemical (ATC) classification > D DERMATOLOGICALS > D06 ANTIBIOTICS AND CHEMOTHERAPEUTICS FOR DERMATOLOGICAL USE > D06A ANTIBIOTICS FOR TOPICAL USE > D06AX Other antibiotics for topical use > D06AX14 Ozenoxacin
  USP drug classification > Dermatological Agents > Topical Anti-infectives > Antibacterials, Dermatological > Ozenoxacin
  Therapeutic category of drugs in Japan > 2  Agents affecting individual organs > 26  Epidermides > 263  Suppurative dermatosis agents > 2639  Others
  Drug groups > Antibacterial > DG01550  Quinolone
  Drug groups > Metabolizing enzyme substrate > DG01633  CYP3A/CYP3A4 substrate > DG02913  CYP3A4 substrate
  Antimicrobials > Antibacterials > Nucleic acid synthesis inhibitor > Other quinolone
  Antimicrobials abbreviations > Antibacterials > Nucleic acid synthesis inhibitor > Other quinolone
  New drug approvals in the USA [br08319.html] > New molecular entities and new therapeutic biological products
  New drug approvals in Japan [br08318.html] > Drugs with new active ingredients
  New drug approvals in the USA, Europe and Japan [br08328.html] > Approval dates by FDA, EMA and PMDA
  Drug metabolizing enzymes and transporters [br08309.html] > Drug metabolizing enzymes

## Comment
  Quinolones
  Therapeutic category: 2639
  ATC code: D06AX14
  Product: D09544<JP>

## Cross-references
  CAS: 245765-41-7
  PubChem: 96026224
  LigandBox: D09544
